Reaction: NADH + H+ + Menadione <-> NAD+ + 2-Methyl-hydronaphthoquinone (SABIO-RK)

Enterococcus faecalis: NADH peroxidase (EC 1.11.1.1), npr (P37062). Source: Quinone reductase reaction catalyzed by Streptococcus faecalis NADH peroxidase (PMID 7756294).
  - Menadione + NADH + H+ => NAD+ + 2-Methyl-hydronaphthoquinone; rate law Michaelis-Menten; pH 7.5, 25 °C; kcat 1.8 ± 0.3 s^-1, kcat/Km(Menadione) 9.5e+04 ± 3.1e+04 M^-1 s^-1, Km(Menadione) 1.9e-05 ± 9e-06 M